Pathway figure: T6SS translocates a micropeptide to suppress STING-mediated innate immunity by sequestering manganese
Paper: T6SS translocates a micropeptide to suppress STING-mediated innate immunity by sequestering manganese. Lingfang Zhu, et al. Proc Natl Acad Sci U S A. 2021 Oct 19;118(42):e2103526118. PMC8545469, F7
Possible Homo sapiens genes, matched automatically to the figure's text: CGAS, TBK1, IRF3

Caption: Model of TssS-induced suppression of STING-mediated innate immunity. Yptb infection induces Mn2+ release from membrane-enclosed organelles into the cytosol of host cells, boosting activation of the cGAS-STING pathway. In host cells infected with Yptb WT (Left), the Mn2+-chelating micropeptide TssS was translocated into the cytosol via its T6SS. TssS suppresses the Mn2+-enhanced STING-mediated innate immune response by chelating Mn2+, thus reducing bacterial clearance. When host cells were infected with the ΔtssS mutant (Right), no Mn2+-chelating TssS was translocated, and the bioavailability of Mn2+ was higher. Consequently, STING and its downstream pathways were activated to a greater extent, restricting infection by the ΔtssS mutant.
